Ortholog: error-prone DNA polymerase
KEGG ortholog K14162
Symbol: dnaE2
EC: 2.7.7.7

Functional classification
- KEGG Orthology (KO) > Brite Hierarchies > Protein families: genetic information processing > DNA repair and recombination proteins
- Enzymes > 2. Transferases > 2.7  Transferring phosphorus-containing groups > 2.7.7  Nucleotidyltransferases > 2.7.7.7  DNA-directed DNA polymerase
- DNA repair and recombination proteins > Prokaryotic type > TLS (translesion DNA synthesis) factors > Other SOS response factors
- DNA polymerases [br01612.html] > DNA polymerases in prokaryotes, eukaryotes and viruses

Genes in model organisms
- Mycobacterium tuberculosis H37Rv: dnaE2
- Pseudomonas aeruginosa PAO1: PA0669

Cross-references
- COG: COG0587
- GO: 0003887

References
- Galhardo RS et al. An SOS-regulated operon involved in damage-inducible mutagenesis in Caulobacter crescentus. Nucleic Acids Res 33:2603-14 (2005) doi:10.1093/nar/gki551
